# Prenyltransferases
KEGG BRITE hierarchy ko01006

## Terpene biosynthesis
Prenyl diphosphate synthase
  K00787 FDPS; farnesyl diphosphate synthase [EC:2.5.1.1 2.5.1.10]
  K00795 ispA; farnesyl diphosphate synthase [EC:2.5.1.1 2.5.1.10]
  K14066 GPS; geranyl diphosphate synthase [EC:2.5.1.1]
  K13787 idsA; geranylgeranyl diphosphate synthase, type I [EC:2.5.1.1 2.5.1.10 2.5.1.29]
  K13789 GGPS; geranylgeranyl diphosphate synthase, type II [EC:2.5.1.1 2.5.1.10 2.5.1.29]
  K00804 GGPS1; geranylgeranyl diphosphate synthase, type III [EC:2.5.1.1 2.5.1.10 2.5.1.29]
  K22423 CPT2; nerylneryl diphosphate synthase [EC:2.5.1.142]
  K12503 uppS; short-chain Z-isoprenyl diphosphate synthase [EC:2.5.1.68]
  K21268 gdS-2; hexaprenyl diphosphate synthase [EC:2.5.1.82]
  K05355 hexPS, COQ1; hexaprenyl diphosphate synthase [EC:2.5.1.82 2.5.1.83]
  K21274 hexs-a; hexaprenyl diphosphate synthase small subunit [EC:2.5.1.83]
  K21275 hexs-b; hexaprenyl diphosphate synthase large subunit [EC:2.5.1.83]
  K27606 K27606; hexaprenyl diphosphate synthase / talaropentaene synthase [EC:2.5.1.158 4.2.3.220]
  K27607 K27607; hexaprenyl diphosphate synthase / macrophomene synthase [EC:2.5.1.158 4.2.3.221]
  K00805 hepS; heptaprenyl diphosphate synthase component 1 [EC:2.5.1.30]
  K24873 hepT; heptaprenyl diphosphate synthase component 2 [EC:2.5.1.30]
  K02523 ispB; octaprenyl-diphosphate synthase [EC:2.5.1.90]
  K05356 SPS, sds; all-trans-nonaprenyl-diphosphate synthase [EC:2.5.1.84 2.5.1.85]
  K12504 PDSS1; decaprenyl-diphosphate synthase subunit 1 [EC:2.5.1.91]
  K12505 PDSS2; decaprenyl-diphosphate synthase subunit 2 [EC:2.5.1.91]
  K00806 uppS; undecaprenyl diphosphate synthase [EC:2.5.1.31]
  K11778 DHDDS, RER2, SRT1; ditrans,polycis-polyprenyl diphosphate synthase [EC:2.5.1.87]
Squalene/phytoene synthase
  K00801 FDFT1; farnesyl-diphosphate farnesyltransferase [EC:2.5.1.21]
  K02291 crtB; 15-cis-phytoene synthase [EC:2.5.1.32]
  K10208 crtM; 4,4'-diapophytoene synthase [EC:2.5.1.96]
  K23152 LOS; lycopaoctaene synthase [EC:2.5.1.148]

## Compound prenylation
tRNA dimethylallyltransferase
  K00791 miaA, TRIT1; tRNA dimethylallyltransferase [EC:2.5.1.75]
Adenosine phosphate isopentenyltransferase
  K10760 IPT; adenylate dimethylallyltransferase (cytokinin synthase) [EC:2.5.1.27 2.5.1.112]
DHNA octaprenyltransferase
  K02548 menA; 1,4-dihydroxy-2-naphthoate polyprenyltransferase [EC:2.5.1.74]
HGA prenyltransferase
  K12501 HST; homogentisate solanesyltransferase [EC:2.5.1.117]
  K09833 HPT, HGGT, ubiA; homogentisate phytyltransferase / homogentisate geranylgeranyltransferase [EC:2.5.1.115 2.5.1.116]
4HB prenyltransferase
  K06125 COQ2; 4-hydroxybenzoate polyprenyltransferase [EC:2.5.1.39]
  K03179 ubiA; 4-hydroxybenzoate polyprenyltransferase [EC:2.5.1.39]
  K13565 LEPGT; 4-hydroxybenzoate geranyltransferase [EC:2.5.1.93]
ABBA prenyltransferase
  K14129 K14129; aromatic prenyltransferase [EC:2.5.1.-]
  K12707 novQ, cloQ; 4-hydroxyphenylpyruvate 3-dimethylallyltransferase [EC:2.5.1.111]
Indole prenyltransferase
  K14130 FGAPT2; tryptophan 4-dimethylallyltransferase [EC:2.5.1.34]
  K14131 7-DMATS; tryptophan 7-dimethylallyltransferase [EC:2.5.1.80]
  K14132 FTMPT1; tryprostatin B synthase [EC:2.5.1.106]
  K14133 CDPNPT; cyclic dipeptide N-dimethylallyltransferase [EC:2.5.1.-]
  K14134 FTMPT2; 12alpha,13alpha-dihydroxyfumitremorgin C prenyltransferase [EC:2.5.1.110]
  K14135 FGAPT1; fumigaclavine A dimethylallyltransferase [EC:2.5.1.100]
  K18279 FTMPT3; verruculogen prenyltransferase [EC:2.5.1.107]
  K23889 ROQD; roquefortine prenyltransferase [EC:2.5.1.-]
Protoheme farnesyltransferase
  K02257 COX10, ctaB, cyoE; heme o synthase [EC:2.5.1.141]
  K02301 cyoE; protoheme IX farnesyltransferase [EC:2.5.1.-]
Chlorophyllide prenyltransferase
  K04040 chlG, bchG; chlorophyll/bacteriochlorophyll a synthase [EC:2.5.1.62 2.5.1.133]
  K13605 bchK; bacteriochlorophyll c synthase [EC:2.5.1.-]
DPPR synthase
  K14136 K14136; decaprenyl-phosphate phosphoribosyltransferase [EC:2.4.2.45]

## Protein prenylation
Farnesyltransferase/geranylgeranyltransferase 1
  K05955 FNTA; protein farnesyltransferase/geranylgeranyltransferase type-1 subunit alpha [EC:2.5.1.58 2.5.1.59]
  K05954 FNTB; protein farnesyltransferase subunit beta [EC:2.5.1.58]
  K11713 PGTB1; geranylgeranyl transferase type-1 subunit beta [EC:2.5.1.59]
Rab geranylgeranyltransferase
  K14050 RABGGTA; geranylgeranyl transferase type-2 subunit alpha [EC:2.5.1.60]
  K05956 RABGGTB; geranylgeranyl transferase type-2 subunit beta [EC:2.5.1.60]
  K23460 CHM, CHML; Rab proteins geranylgeranyltransferase component A
  K14137 PTAR1; protein prenyltransferase alpha subunit repeat containing protein 1
